PKN3 (Homo sapiens): relations recorded in HumanCyc
The pairs below are inferred automatically from reactions and complexes. Any citations are for those, not for the pair itself.

PKN3 catalyses a step that follows the step catalysed by OGA [PMID 11788610].